Organism: Comamonas testosteroni KF-1
Source: RegPrecise 3
Regulator type: Transcription factor
Regulation mode: repressor (activator)
Size: 2 genes in 2 operons
Method: comparative genomics reconstruction; positions are relative to the first gene's start codon

Regulated operons:
Operon pgk
  Site: CTGAAATCCAGTTACAG at -157 (score 5.2)
  pgk (CtesDRAFT_3819): Phosphoglycerate kinase (EC 2.7.2.3)
Operon pykA
  Site: TTGAAACCCGATTACAT at -39 (score 5.6)
  pykA (CtesDRAFT_3719): Pyruvate kinase (EC 2.7.1.40)

Regulon: HexR regulon
Biological process: Central carbohydrate metabolism
Effector: 2-keto-3-deoxy-6-phosphogluconate
Regulator family: RpiR
Regulator locus tag: CtesDRAFT_4624
Regulog: HexR - Comamonadaceae
